PPARG (peroxisome proliferator activated receptor gamma)
Homo sapiens, UbiBrowser, known E3 ligase substrates

E3 family: RING

Substrates (4):
- RELA (RELA proto-oncogene, NF-kB subunit): The ligand-binding domain of PPARgamma interacts with the Rel Homology Domain region of NFkappaB/p65 to undergo robust ubiquitination and degradation that was independent of PPARgamma transcriptional activity; PMID 23250430
- SELENOK (selenoprotein K): Here, we report that PPARgamma directly interacts with both SelS and SelK via its ligand-binding domain to induce ubiquitination and degradation of the selenoproteins; PMID 30082770
- SELENOS (selenoprotein S): Here, we report that PPARgamma directly interacts with both SelS and SelK via its ligand-binding domain to induce ubiquitination and degradation of the selenoproteins; PMID 30082770
- MUC1 (mucin 1, cell surface associated): PPARgamma E3 ubiquitin ligase regulates MUC1-C oncoprotein stability; PMID 24292674
